# cAMP
Organism: Homo sapiens
Source: UniProt family, subfamily

Members (5):
PRKACA, PRKACB, PRKACG, PRKX, PRKY